Pathway: tricarboxylic acid cycle
Organism: Chlorobium chlorochromatii (strain CaD3)

Class: Carbohydrate metabolism

Sub-pathway: succinate from succinyl-CoA (ligase route)
Step 1 of 1: Succinate--CoA ligase [ADP-forming] subunit beta, gene sucC (Cag_0338), UniProt Q3ATR4, EC 6.2.1.5
  succinyl-CoA + ADP + phosphate => succinate + ATP + CoA [RHEA:17661]
  succinyl-CoA + GDP + phosphate => GTP + succinate + CoA [RHEA:22120]
  Cofactors: Mg(2+)
  Evidence for the pathway: by sequence model
